Diagram showing the biased activation of CGRP receptors and AM1/2 receptors by ADM2, as well as the downstream signal pathway
Adrenomedullin 2/intermedin: a putative drug candidate for treatment of cardiometabolic diseases. Song‐Yang Zhang, et al. Br J Pharmacol. 2018 Apr;175(8):1230-1240. PMC5867024, F2

Diagram showing the biased activation of CGRP receptors and AM1/2 receptors by ADM2, as well as the downstream signal pathway. RCP, receptor component protein.

Text mining of the figure suggests these Homo sapiens genes: ADM2, RAMP2, RAMP3, RAMP1, GAA
